PROC mutation
KEGG variant 5624v1, Homo sapiens
Type: Loss of function
Gene: PROC  vitamin K-dependent protein C isoform 10 preproprotein

Variations:
* mutations; OmimVar: 612283

Networks:
* Coagulation cascade (nt06514)

Diseases:
* Inherited thrombophilia (H00223)

References:
* Zhang Y et al. The genetics of venous thromboembolism: a systematic review of thrombophilia families. J Thromb Thrombolysis 51:359-369 (2021) doi:10.1007/s11239-020-02203-7
* Do MD et al. Recurrent PROC and novel PROS1 mutations in Vietnamese patients diagnosed with idiopathic deep venous thrombosis. Int J Lab Hematol 43:266-272 (2021) doi:10.1111/ijlh.13345
